L-threonine degradation via aldolase pathway in Saccharomyces cerevisiae (strain ATCC 204508 / S288c) (Baker's yeast)

Class: Amino-acid degradation

Sub-pathway: acetaldehyde and glycine from L-threonine
Step 1 of 1: Low specificity L-threonine aldolase, gene GLY1 (YEL046C), UniProt P37303, EC 4.1.2.48
  L-threonine = acetaldehyde + glycine [RHEA:19625] PMID:9151955
  L-allo-threonine = acetaldehyde + glycine [RHEA:26209] PMID:9151955
  Cofactors: pyridoxal 5'-phosphate
